Phenylalanine and tyrosine metabolism

Organism: Homo sapiens
Source: Reactome R-HSA-8963691; GO: aromatic amino acid metabolic process (GO:0009072)

Part of: Amino acid and derivative metabolism
Sub-pathways:
- Tyrosine catabolism
- Phenylalanine metabolism

The hydroxylation of phenylalanine, an essential amino acid, to form tyrosine is a major source of the latter amino acid in the body under normal conditions and is also the first step in phenylalanine catabolism. To continue the catabolic process, tyrosine is transaminated to 3-(4-hydroxyphenyl)pyruvate which is broken down to fumarate and acetoacetate (Blau et al. 2001; Mitchell et al. 2001).

Members (sub-pathways included) (11): ASRGL1, FAH, GSTZ1, HGD, HPD, IL4I1, KYAT1, PAH, PCBD1, QDPR, TAT